alisol B monoacetate
Rattus norvegicus, Comparative Toxicogenomics Database, MeSH C401295

Alisol B monoacetate results in increased expression of protein:
- Bax, Myc (PMID 11426834)

Alisol B monoacetate results in increased expression of mRNA:
- Myc (PMID 11426834)

Effects on cell and tissue processes:
- alisol B monoacetate results in increased mitochondrial depolarization, in Aorta, Muscle, Smooth (PMID 11426834)
- alisol B monoacetate results in increased positive regulation of apoptotic process, in Aorta, Muscle, Smooth (PMID 11426834)
